EIF2S2: innate immunity interactions
Curated in InnateDB. Organism: Homo sapiens.

APP physically associates with EIF2S2 (physical association). protein array, PMID 21832049
RNF2 (RING1B) physically associates with EIF2S2 (physical association). anti bait coimmunoprecipitation, epithelial cell, prostate gland, PMID 24457600